MNXR180405: Apyrase

Reaction: 2 diphosphate + AMP = ATP + 2 H2O
Not balanced or not checked.
Compounds:
- diphosphate (MNXM11; chebi:33019), HO7P2, charge -3, SMILES [H]OP(=O)([O-])OP(=O)([O-])[O-]
- AMP (MNXM728294; chebi:456215), C10H12N5O7P, charge -2, SMILES NC1=NC=NC2=C1N=CN2[C@@H]1O[C@H](COP(=O)([O-])[O-])[C@@H](O)[C@H]1O
- ATP (MNXM3; chebi:30616), C10H12N5O13P3, charge -4, SMILES NC1=NC=NC2=C1N=CN2[C@@H]1O[C@H](COP(=O)([O-])OP(=O)([O-])OP(=O)([O-])[O-])[C@@H](O)[C@H]1O
- H2O (WATER; mnx:WATER), H2O, charge 0, SMILES [H]O[H]
EC numbers: 3.6.1.5 (apyrase)

The same reaction in each source database:
- ModelSEED rxn33892 (Apyrase; JM_Cre_166): 2 H2O + ATP = 2 PPi + AMP
